Hs1bp3 (MGI:MGI:1913224)
GO-CAM causal activity model. Organism: Mus musculus.

Annotated activities:
- Hs1bp3 acts causally upstream of or within T cell differentiation [author statement supported by traceable reference: PMID 10590261]
- Hs1bp3 acts causally upstream of or within cell surface receptor signaling pathway [author statement supported by traceable reference: PMID 10590261]
- Hs1bp3 has protein binding; input Hcls1 [physical interaction: PMID 10590261]